Reaction: D-Galactosyl-12-diacyl-glycerols + ACP = Acyl-[acyl-carrier protein] + SN-3-D-GALACTOSYL-SN-2-ACYLGLYCEROL
Not balanced or not checked.
Compounds:
- D-Galactosyl-12-diacyl-glycerols (MNXM507473; seedM:cpd26819), C11H16O10*2, charge 0, SMILES [*]C(=O)OC[C@H](CO[C@@H]1O[C@H](CO)[C@H](O)[C@H](O)[C@H]1O)OC([*])=O
- ACP (MNXM740696; seedM:cpd11493)
- Acyl-[acyl-carrier protein] (MNXM729096; seedM:cpd11628)
- SN-3-D-GALACTOSYL-SN-2-ACYLGLYCEROL (MNXM730721; seedM:cpd28154), C10H17O9*, charge 0, SMILES [*]C(=O)O[C@H](CO)CO[C@@H]1O[C@H](CO)[C@H](O)[C@H](O)[C@H]1O

The same reaction in each source database:
- ModelSEED: Acyl-[acyl-carrier protein] + SN-3-D-GALACTOSYL-SN-2-ACYLGLYCEROL = ACP + D-Galactosyl-12-diacyl-glycerols

Names: acyl-acyl-carrier protein: lysomonogalactosyldiacylglycerol acyltransferase; 2.3.1.141-RXN.c; acyl-ACP:lyso-MGDG acyltransferase; acyl-[acyl-carrier protein]:D-galactosylacylglycerol O-acyltransferase; acyl-[acyl-carrier-protein]:D-galactosylacylglycerol O-acyltransferase; galactosylacylglycerol O-acyltransferase
EC numbers: 2.3.1.141 (galactosylacylglycerol O-acyltransferase)
Source identifiers: ModelSEED rxn17457
MetaNetX MNXR174031
